One subsystem of rhto, a genome-scale metabolic model of Rhodotorula toruloides: 30 reactions and 27 genes.

reaction | equation | compartment | EC | gene rule | PMID
1-pyrroline-5-carboxylate dehydrogenase | 1-pyrroline-5-carboxylate + 2 H2O + NAD ⇌ H+ + L-glutamate + NADH | mitochondrion | 1.2.1.88 | RHTO_07378 | -
aspartate transaminase | L-glutamate + oxaloacetate → 2-oxoglutarate + L-aspartate | mitochondrion | 2.6.1.1 | RHTO_01027 | -
L-alanine transaminase | 2-oxoglutarate + L-alanine ⇌ L-glutamate + pyruvate | mitochondrion | 2.6.1.2 | RHTO_04103 | -
L-erythro-4-hydroxyglutamate:2-oxoglutarate aminotransferase | 2-oxoglutarate + erythro-4-hydroxy-L-glutamic acid → 4-hydroxy-2-oxoglutarate + L-glutamate | mitochondrion | 2.6.1.1 | RHTO_01027 | -
adenylosuccinate lyase (AICAR) | 5'-phosphoribosyl-4-(N-succinocarboxamide)-5-aminoimidazole → AICAR + fumarate | cytoplasm | 4.3.2.2 | RHTO_00111 | -
adenylosuccinate lyase | adenylo-succinate ⇌ AMP + fumarate | cytoplasm | 4.3.2.2 | RHTO_00111 | -
argininosuccinate lyase | (N(omega)-L-arginino)succinic acid ⇌ fumarate + L-arginine | cytoplasm | 4.3.2.1 | RHTO_00558 | -
alanine glyoxylate aminotransferase | glyoxylate + L-alanine → L-glycine + pyruvate | cytoplasm | 2.6.1.44 | RHTO_05191 | -
L-1-pyrroline-3-hydroxy-5-carboxylate dehydrogenase | 1-pyrroline-3-hydroxy-5-carboxylic acid + 2 H2O + NAD ⇌ erythro-4-hydroxy-L-glutamic acid + H+ + NADH | mitochondrion | 1.2.1.88 | RHTO_07378 | -
L-4-hydroxyglutamate semialdehyde dehydrogenase | H2O + L-4-hydroxyglutamic semialdehyde + NAD ⇌ erythro-4-hydroxy-L-glutamic acid + 2 H+ + NADH | mitochondrion | 1.2.1.88 | RHTO_07378 | -
4-aminobutyrate transaminase | 2-oxoglutarate + gamma-aminobutyrate → L-glutamate + succinic semialdehyde | cytoplasm | 2.6.1.19 | RHTO_00202 | -
aspartate transaminase | 2-oxoglutarate + L-aspartate ⇌ L-glutamate + oxaloacetate | cytoplasm | 2.6.1.1 | RHTO_00425 or RHTO_01027 | -
glutamate decarboxylase | H+ + L-glutamate → CO2 + gamma-aminobutyrate | cytoplasm | 4.1.1.15 | RHTO_01440 or RHTO_03701 | -
glutamate dehydrogenase (NAD) | H2O + L-glutamate + NAD → 2-oxoglutarate + ammonium + H+ + NADH | cytoplasm | 1.4.1.2 | RHTO_07718 | -
glutamate dehydrogenase (NADP) | 2-oxoglutarate + ammonium + H+ + NADPH → H2O + L-glutamate + NADP(+) | cytoplasm | 1.4.1.4 | RHTO_04650 | -
glutamine synthetase | ammonium + ATP + L-glutamate → ADP + H+ + L-glutamine + phosphate | cytoplasm | 6.3.1.2 | RHTO_00673 | -
asparagine synthase (glutamine-hydrolysing) | ATP + H2O + L-aspartate + L-glutamine → AMP + diphosphate + H+ + L-asparagine + L-glutamate | cytoplasm | 6.3.5.4 | RHTO_02759 | -
L-asparaginase | H2O + L-asparagine → ammonium + L-aspartate | cytoplasm | 3.5.1.1 | RHTO_01855 or RHTO_07901 | -
adenylosuccinate synthase | GTP + IMP + L-aspartate → adenylo-succinate + GDP + 2 H+ + phosphate | cytoplasm | 6.3.4.4 | RHTO_02257 | -
argininosuccinate synthase | ATP + L-aspartate + L-citrulline ⇌ (N(omega)-L-arginino)succinic acid + AMP + diphosphate + H+ | cytoplasm | 6.3.4.5 | RHTO_05147 | -
aspartate carbamoyltransferase | carbamoyl phosphate + L-aspartate → H+ + N-carbamoyl-L-aspartate + phosphate | cytoplasm | 2.1.3.2, 6.3.5.5 | RHTO_04703 or RHTO_05549 or RHTO_06321 | -
carbamoyl-phosphate synthase (glutamine-hydrolysing) | 2 ATP + bicarbonate + H2O + L-glutamine → 2 ADP + carbamoyl phosphate + 2 H+ + L-glutamate + phosphate | cytoplasm | 2.1.3.2, 6.3.5.5 | RHTO_04703 or RHTO_05549 or RHTO_06321 | -
glutamate synthase (NADH2) | 2-oxoglutarate + H+ + L-glutamine + NADH → 2 L-glutamate + NAD | cytoplasm | 1.4.1.14 | RHTO_00025 | -
glutamine-fructose-6-phosphate transaminase | D-fructose 6-phosphate + L-glutamine → alpha-D-glucosamine 6-phosphate + L-glutamate | cytoplasm | 2.6.1.16 | RHTO_02328 or RHTO_02329 | -
phosphoribosylpyrophosphate amidotransferase | H2O + L-glutamine + PRPP → 5-phosphoribosylamine + diphosphate + L-glutamate | cytoplasm | 2.4.2.14 | RHTO_02924 | -
succinate-semialdehyde dehydrogenase (NADP) | H2O + NADP(+) + succinic semialdehyde → 2 H+ + NADPH + succinate | cytoplasm | 1.2.1.16 | RHTO_02062 or RHTO_04425 | -
L-erythro-4-hydroxyglutamate:2-oxoglutarate aminotransferase | 2-oxoglutarate + erythro-4-hydroxy-L-glutamic acid → 4-hydroxy-2-oxoglutarate + L-glutamate | cytoplasm | 2.6.1.1 | RHTO_00425 or RHTO_01027 | -
aspartate transaminase | 2-oxoglutarate + L-aspartate ⇌ L-glutamate + oxaloacetate | peroxisome | 2.6.1.1 | RHTO_00425 or RHTO_01027 | -
tyrosine transaminase | 3-(4-hydroxyphenyl)pyruvate + L-glutamate → 2-oxoglutarate + L-tyrosine | peroxisome | 2.6.1.1 | RHTO_00425 or RHTO_01027 | -
L-erythro-4-hydroxyglutamate:2-oxoglutarate aminotransferase | 2-oxoglutarate + erythro-4-hydroxy-L-glutamic acid → 4-hydroxy-2-oxoglutarate + L-glutamate | peroxisome | 2.6.1.1 | RHTO_00425 or RHTO_01027 | -

Genes: RHTO_07378, RHTO_00202, RHTO_00111, RHTO_02257, RHTO_05191, RHTO_00558, RHTO_05147, RHTO_02759, RHTO_04703, RHTO_05549, RHTO_06321, RHTO_00425, RHTO_01027, RHTO_01440, RHTO_03701, RHTO_07718, RHTO_04650, RHTO_00025, RHTO_00673, RHTO_02328, RHTO_02329, RHTO_04103, RHTO_01855, RHTO_07901, RHTO_02924, RHTO_02062, RHTO_04425

Subsystem: Alanine, aspartate and glutamate metabolism